Regulon: T-box(Ser) regulon
Species: Geobacillus kaustophilus HTA426
Database: RegPrecise 3
Biological process: Amino acid metabolism
Effector: Ser-tRNA
Regulator family: RF00230
Regulog: T-box(Ser) - Bacillales
Regulator type: RNA regulatory element
Size: 1 genes in 1 operons
Method: comparative genomics reconstruction; positions are relative to the first gene's start codon

Regulated operons:
Operon serS
  Element: CGAAAGCGATGAGAG... at -274 (score 129)
  serS (GK0013): Seryl-tRNA synthetase (EC 6.1.1.11)
